RbtR regulon
Bifidobacterium adolescentis ATCC 15703, RegPrecise 3

Biological process: Ribitol utilization; Xylitol utilization
Regulator family: AraC
Regulator locus tag: BAD_0318
Regulog: RbtR - Bifidobacteriaceae
Regulator type: Transcription factor
Size: 3 genes in 1 operons
Method: comparative genomics reconstruction; positions are relative to the first gene's start codon

Regulated operons:
Operon rbtT-xylD-rbtR
  Site: AAAAAAGTATCA at -89 (score 5.9)
  rbtT (BAD_0316): Ribitol/Xylitol/Arabitol transporter, MFS superfamily
  xylD (BAD_0317): Xylitol dehydrogenase (EC 1.1.1.9)
  rbtR (BAD_0318): Transcriptional regulator for polyol utilization, AraC family
